Pathways of xylose metabolism in C
Phosphoketolase Pathway for Xylose Catabolism in Clostridium acetobutylicum Revealed by 13C Metabolic Flux Analysis. Lixia Liu, et al. J Bacteriol. 2012 Oct;194(19):5413-5422. PMC3457242, Fig 1

Pathways of xylose metabolism in C. acetobutylicum. Metabolites in boxes are extracellular substrates or products. Gray arrows indicate precursor withdrawal for the amino acids analyzed by GC-MS. Double-headed arrows indicate reactions assumed to be reversible. TCA, tricarboxylic acid.

Automatic matches of the figure's words to Homo sapiens gene names (unchecked): WDTC1, AKR1B10, TYR
